threonine biosynthesis

Organism: Pseudomonas aeruginosa PAO1
Source: PAMDB

Proteins
8-amino-7-oxononanoate synthase (bioF, PA0501)

Metabolites
Adenosine diphosphate; L-Threonine; Coenzyme A; Phosphate; NADH; L-Aspartic acid; Oxoglutaric acid; Water; NADP; NADPH; Oxalacetic acid; O-Phosphohomoserine; L-2-Amino-3-oxobutanoic acid; Hydrogen Ion; Adenosine triphosphate; L-Homoserine; NAD; L-Aspartate-semialdehyde; L-Aspartyl-4-phosphate; Glycine; Acetyl-CoA; L-Glutamic acid